EC 2.7.7.38: 3-deoxy-manno-octulosonate cytidylyltransferase (BRENDA) (part 1 of 2)
Reaction: CTP + 3-deoxy-D-manno-octulosonate = diphosphate + CMP-3-deoxy-D-manno-octulosonate
Class: Transferases > Transferring phosphorus-containing groups > Nucleotidyltransferases
Synonyms: 2-keto-3-deoxyoctonate cytidylyltransferase, 3-deoxy-D-manno-octulosonate cytidylyltransferase, 3-deoxy-manno-octulosonate cytidylyltransferase, arabinose-5-phosphate isomerase, At1g53000, CKS, CMP-3-deoxy-D-manno-octulosonate pyrophosphorylase, CMP-3-deoxy-D-manno-octulosonate synthetase, CMP-KDO synthetase, CMP/KDO synthase, CMP:KDO synthase, CTP:CMP-3-deoxy-D-manno-octulosonate cytidylyltransferase, cytidine monophospho-3-deoxy-D-manno-octulosonate pyrophosphorylase, cytidine monophospho-3-deoxy-D-manno-octulosonate synthetase, K-CKS, K-KDO-CT, KDO-CT, KdsB, KpsF, L-CKS, L-KDO-CT
BRENDA pathways: CMP-KDO biosynthesis
KEGG pathways: Lipopolysaccharide biosynthesis
MetaCyc pathways: CMP-3-deoxy-D-manno-octulosonate biosynthesis

Wylie, J.L.; Iliffe, E.R.; Wang, L.L.; McClarty, G. Identification, characterization, and developmental regulation of Chlamydia trachomatis 3-deoxy-D-manno-octulosonate (KDO)-8-phosphate synthetase and CMP-KDO synthetase (1997), Infect. Immun., 65, 1527-1530.
Organisms: Chlamydia trachomatis
Protein: kdsB (P0CD75) (kdsB (P0CD75): nucleotide sequence accession number)
Natural substrates and products: CTP + 3-deoxy-D-manno-octulosonate <=> diphosphate + CMP-3-deoxy-D-manno-octulosonate
Substrates and products: dCTP + 3-deoxy-D-manno-octulosonate <=> diphosphate + dCMP-3-deoxy-D-manno-octulosonate; ATP and GTP are no substrates; UTP + 3-deoxy-D-manno-octulosonate <=> diphosphate + UMP-3-deoxy-D-manno-octulosonate
Cloning: ksdB gene cloned by functional complementation of Salmonella typhimurium mutant RG105 and expressed in Escherichia coli

Ghalambor, M.A.; Heath, E.H. The biosynthesis of cell wall lipopolysaccharide in Escherichia coli. IV. Purification and properties of cytidine monophosphate 3-deoxy-D-manno-octulosonate synthetase (1966), J. Biol. Chem., 241, 3216-3221.
Organisms: Escherichia coli, Escherichia coli 0111-B4
Natural substrates and products: CTP + 3-deoxy-D-manno-octulosonate <=> diphosphate + CMP-3-deoxy-D-manno-octulosonate (biosynthesis of cell wall lipopolysaccharide) [Escherichia coli, Escherichia coli 0111-B4]
Substrates and products: CTP + 3-deoxy-D-manno-octulosonate <=> diphosphate + CMP-3-deoxy-D-manno-octulosonate [Escherichia coli, Escherichia coli 0111-B4]
Metals and ions: Mg2+ (absolute requirement for a divalent cation) [Escherichia coli]
Activators (+): GSH [Escherichia coli]
KM: 0.22 mM for CTP (pH 8.0, 37°C) [Escherichia coli]; 0.8 mM for 3-deoxy-D-manno-octulosonate (pH 8.0, 37°C) [Escherichia coli]
Specific activity: 50 µmol/min/mg [Escherichia coli]
pH optimum: 7.8 [Escherichia coli]
pH range: 6.5-9 (about half-maximal activity at pH 7.0 and pH 8.4) [Escherichia coli]
Stability: repeated freezing and thawing results in substantial loss in activity [Escherichia coli]
Storage: -1°C, enzyme preparation is most satisfactorily stored since inactivation of the enzyme under this condition is negligible over a period of several months [Escherichia coli]; -20°C,partially purified enzyme relatively stable, approximately 20% of the activity is lost after storage for 1 year [Escherichia coli]

Ray, P.H.; Benedict, C.D.; Grasmuk, H. Purification and characterization of cytidine 5-triphosphate:cytidine 5-monophosphate-3-deoxy-D-manno-octulosonate cytidylyltransferase (1981), J. Bacteriol., 145, 1273-1280.
Organisms: Escherichia coli, Escherichia coli B / ATCC 11303
Natural substrates and products: CTP + 3-deoxy-D-manno-octulosonate <=> diphosphate + CMP-3-deoxy-D-manno-octulosonate [Escherichia coli, Escherichia coli B / ATCC 11303]
Substrates and products: dCTP + 3-deoxy-D-manno-octulosonate <=> diphosphate + dCMP-3-deoxy-D-manno-octulosonate (reaction at pH 8.0 and 9.5) [Escherichia coli, Escherichia coli B / ATCC 11303]; no other sugar can replace 3-deoxy-D-manno-octulosonate, 3-deoxy-D-manno-octulosonate-8-phosphate and N-acetylneuraminic acid will not serve as substrates, neither dUTP nor any other nucleotide triphosphates, diphosphates or monophosphates like ATP, dATP, GTP, dGTP, ITP, dITP, TTP, CDP, UDP or CMP can substitute for CTP [Escherichia coli, Escherichia coli B / ATCC 11303]; UTP + 3-deoxy-D-manno-octulosonate <=> diphosphate + UMP-3-deoxy-D-manno-octulosonate (reaction at pH 9.5, to a lesser extent at pH 8.0) [Escherichia coli, Escherichia coli B / ATCC 11303]
Metals and ions: Ba2+ (activation, 20% as effective as Mg2+) [Escherichia coli]; Ca2+ (activation, 14% as effective as Mg2+) [Escherichia coli]; Cd2+ (activation, 42% as effective as Mg2+) [Escherichia coli]; Co2+ (activation, 11% as effective as Mg2+) [Escherichia coli]; Mg2+ (requires 10 mM for maximal activity, other divalent cations including Mn2+ and Co2+ are much less effective) [Escherichia coli]; Mn2+ (activation, 38% as effective as Mg2+) [Escherichia coli]; monovalent cations Na+, Li+ andK+ are ineffective in stimulating the enzyme, as are divalent cations Hg2+, Ni2+, and Fe2+ [Escherichia coli]; Zn2+ (activation, 32% as effective as Mg2+) [Escherichia coli]
Inhibitors (-): diphosphate (weak inhibition) [Escherichia coli]; Hg2+ (strong inhibition) [Escherichia coli]; no inhibition by CDP, CMP, 3-deoxy-manno-octulosonate 8-phosphate, N-acetylneuraminate [Escherichia coli]
KM: 0.2 mM for CTP [Escherichia coli]; 0.29 mM for 3-deoxy-D-manno-octulosonate (pH 9.5, 30°C) [Escherichia coli]; 0.34 mM for dCTP (pH 8.0, 37°C) [Escherichia coli]; 0.88 mM for UTP (pH 8.0, 37°C) [Escherichia coli]
Specific activity: 6.9 µmol/min/mg [Escherichia coli]
Localisation: cytoplasm [Escherichia coli]
Subunits: monomer (1 * 36000, SDS-PAGE) [Escherichia coli]
Molecular weight: 35000-45000 Da (sucrose density gradient centrifugation) [Escherichia coli]; 35000-40000 Da (SDS-PAGE) [Escherichia coli]; 36000 Da (1 * 36000, SDS-PAGE) [Escherichia coli]; 40000-46000 Da (gel filtration) [Escherichia coli]
pH optimum: 9.3 (0.2 M glycine NaOH buffer) [Escherichia coli]; 9.6 (0.2 M Tris-acetate buffer) [Escherichia coli]
pH range: 7.5-10.2 (about half-maximal activity at pH 7.5 and about 80% of maximal activity at pH 10.2 in Tris-acetate buffer) [Escherichia coli]; 7.5-10.5 (about half-maximal activity at pH 7.5 and about 60% of maximal activity at pH 10.5 in glycine-NaOH buffer) [Escherichia coli]
pI: 4.15-4.4 (isoelectric focusing) [Escherichia coli]
pH stability: 7.4-8 (stable during purification in Tris-acetate or Tris-chloride buffer, more stable in phosphate buffer than in Tris-acetate or Tris-chloride buffer) [Escherichia coli]
Storage: -90°C, partially purified protein, 0.05 M potassium phosphate buffer, 0.5 mM dithiothreitol, stable for up to 3 months [Escherichia coli]; 4°C, partially purified protein, 0.05 M potassium phosphate buffer, 0.5 mM dithiothreitol, stable for up to 3 months [Escherichia coli]

Ray, P.H.; Benedict, C.D. CTP:CMP-3-deoxy-D-manno-octulosonate cytidylyltransferase (CMP-KDO synthetase) (1982), Methods Enzymol., 83, 535-540.
Organisms: Escherichia coli, Escherichia coli B / ATCC 11303
Natural substrates and products: CTP + 3-deoxy-D-manno-octulosonate <=> diphosphate + CMP-3-deoxy-D-manno-octulosonate [Escherichia coli, Escherichia coli B / ATCC 11303]
Substrates and products: dCTP + 3-deoxy-D-manno-octulosonate <=> diphosphate + dCMP-3-deoxy-D-manno-octulosonate (reaction at pH 8.0) [Escherichia coli, Escherichia coli B / ATCC 11303]; dUTP is no nucleotide acceptor for 3-deoxy-D-manno-octulosonate, 3-deoxy-D-manno-octulosonate-8-phosphate will not serve as substrate in place of 3-deoxy-D-manno-octulosonate [Escherichia coli, Escherichia coli B / ATCC 11303]; UTP + 3-deoxy-D-manno-octulosonate <=> diphosphate + UMP-3-deoxy-D-manno-octulosonate (reaction at pH 9.5, approximately 50% the rate with CTP) [Escherichia coli, Escherichia coli B / ATCC 11303]
Metals and ions: Co2+ (much less effective than Mg2+) [Escherichia coli]; Mg2+ (requires 10 mM for maximal activity, other divalent cations including Mn2+ and Co2+ are much less effective) [Escherichia coli]; Mn2+ (much less effective than Mg2+) [Escherichia coli]
KM: 0.2 mM for CTP (pH 9.5, 30°C) [Escherichia coli]; 0.39 mM for 3-deoxy-D-manno-octulosonate (pH 9.5, 30°C) [Escherichia coli]
Specific activity: 6.9 µmol/min/mg [Escherichia coli]
Subunits: monomer (1 * 36000, SDS-PAGE) [Escherichia coli]
Molecular weight: 35000 Da (molecular sieving) [Escherichia coli]; 36000 Da (1 * 36000, SDS-PAGE) [Escherichia coli]; 44000 Da (sucrose density gradient centrifugation) [Escherichia coli]
pH optimum: 9.5 [Escherichia coli]
pI: 4 (isoelectric focusing) [Escherichia coli]
Storage: -90°C, purified protein, 0.05 M potassium phosphate buffer, 0.5 mM dithiothreitol, no loss detected for up to 4 months [Escherichia coli]; 4°C, partially purified enzyme, no loss of activity for up to 1 month [Escherichia coli]

Claesson, A.; Luthman, K.; Gustafsson, K.; Bondesson, G. A 2-deoxy analogue of KDO as the first inhibitor of the enzyme CMP-KDO synthetase (1987), Biochem. Biophys. Res. Commun., 143, 1063-1068.
Organisms: Escherichia coli, Escherichia coli D21, Salmonella enterica subsp. enterica serovar Typhimurium, Salmonella enterica subsp. enterica serovar Typhimurium SL 1102
Natural substrates and products: CTP + 3-deoxy-D-manno-octulosonate <=> diphosphate + CMP-3-deoxy-D-manno-octulosonate [Salmonella enterica subsp. enterica serovar Typhimurium, Escherichia coli, Escherichia coli D21, Salmonella enterica subsp. enterica serovar Typhimurium SL 1102]
Inhibitors (-): 2,6-Anhydro-3-deoxy-D-glycero-D-talo-octanoate (2-deoxy KDO analog) [Escherichia coli, Salmonella enterica subsp. enterica serovar Typhimurium]; no inhibition with 3-deoxy-D-manno-octulosonate analog 2,6-anhydro-3-deoxy-D-glycero-D-galacto-octanoate [Escherichia coli, Salmonella enterica subsp. enterica serovar Typhimurium]
Ki: 0.0039 mM for 2,6-Anhydro-3-deoxy-D-glycero-D-talo-octanoate [Salmonella enterica subsp. enterica serovar Typhimurium, Escherichia coli]

Rosenow, C.; Roberts, I.S.; Jann, K. Isolation from recombinant Escherichia coli and characterization of CMP-Kdo synthetase, involved in the expression of the capsular K5 polysaccharide (K-CKS) (1995), FEMS Microbiol. Lett., 125, 159-164.
Organisms: Escherichia coli
Natural substrates and products: CTP + 3-deoxy-D-manno-octulosonate <=> diphosphate + CMP-3-deoxy-D-manno-octulosonate (involved in the expression of the capsular K5 polysaccharide K-CKS)
Substrates and products: CTP + 3-deoxy-D-manno-octulosonate <=> diphosphate + CMP-3-deoxy-D-manno-octulosonate
Metals and ions: Mg2+ (isoenzymes K-CKS and L-CKS, enzymatic activity critically dependent on magnesium ions)
KM: 2 mM for 3-deoxy-D-manno-octulosonate (pH 9.5, 30°C); 2.5 mM for CTP (pH 9.5, 30°C)
Specific activity: 3300 µmol/min/mg (K-CKS)
Localisation: cytoplasm
Molecular weight: 27000 Da (recombinant KpsU protein, K-CKS, SDS-PAGE)
pH optimum: 9.5 (K-CKS)
pI: 3.7 (K-CKS, isolectric capillary electrophoresis)
Cloning: kps gene cluster cloned and sequenced, K-CKS overexpressed in recombinant Escherichia coli JA221 (pCR3)
Purification: recombinant KpsU protein, K-CKS
Names used: CKS; K-CKS (CKS involved in capsule expression); K-KDO-CT (present in pathogenic strains, synthesizes a capsule as response to temperature shifts); L-CKS (CKS involved in lipopolysaccharide biosynthesis); L-KDO-CT (involved in lipopolysaccharide biosynthesis)

Sugai, T.; Lin, C.H.; Shen, G.J.; Wong, C.H. CMP-KDO synthetase: overproduction and application to the synthesis of CMP-KDO and analogs (1995), Bioorg. Med. Chem., 3, 313-320.
Organisms: Escherichia coli
Protein: strains K-235, ATCC 13207, Sure and wKDO-9
Natural substrates and products: CTP + 3-deoxy-D-manno-octulosonate <=> diphosphate + CMP-3-deoxy-D-manno-octulosonate
Substrates and products: CTP + 3,5-dideoxy-5-fluoro-beta-D-manno-2-octulopyranosonic acid <=> diphosphate + CMP-3,5-dideoxy-5-fluoro-beta-D-manno-2-octulopyranosonic acid; CTP + 5-deoxy-Kdo <=> diphosphate + CMP-5-deoxy-3-deoxy-D-manno-octulosonate; CTP + 5-epi-Kdo <=> diphosphate + CMP-5-epi-3-deoxy-D-manno-octulosonate; CTP + 5-fluoro-2-keto-3,5-dideoxyoctulosonate <=> diphosphate + CMP-5-fluoro-2-keto-3,5-dideoxy octulosonate; L-KDN is no substrate
Specific activity: 10.1 µmol/min/mg
Molecular weight: 28000 Da (gel filtration, SDS-PAGE)
Cloning: gene amplified from Escherichia coli K-235 DNA cloned and overexpressed in recombinant Escherichia coli

Jelakovic, S.; Jann, K.; Schulz, G.E. The three-dimensional structure of capsule-specific CMP: 2-keto-3-deoxy-manno-octonic acid synthetase from Escherichia coli (1996), FEBS Lett., 391, 157-161.
Organisms: Escherichia coli
Subunits: dimer

Royo, J.; Gomez, E.; Hueros, G. A maize homologue of the bacterial CMP-3-deoxy-D-manno-2-octulosonate (KDO) synthetases. Similar pathways operate in plants and bacteria for the activation of KDO prior to its incorporation into outer cellular envelopes (2000), J. Biol. Chem., 275, 24993-24999.
Organisms: Zea mays
Protein: maize
Natural substrates and products: CTP + 3-deoxy-D-manno-octulosonate <=> diphosphate + CMP-3-deoxy-D-manno-octulosonate
Substrates and products: UTP + 3-deoxy-D-manno-octulosonate <=> diphosphate + UMP-3-deoxy-D-manno-octulosonate
Molecular weight: 29000 Da (calculated from cDNA)
Cloning: maize gene can complement kdsB Salmonella typhimurium mutant defective in cell wall synthesis
Application: agriculture (CMP-KDO synthetase inhibitors attract great interest owing to their potential as selective bactericides)

Royo, J.; Gomez, E.; Hueros, G. CMP-KDO synthetase. A plant gene borrowed from Gram-negative eubacteria (2000), Trends Genet., 16, 432-433.
Organisms: Aggregatibacter actinomycetemcomitans, Aquifex pyrophilus, Arabidopsis thaliana, Chlamydia pneumoniae, Chlamydia trachomatis, Chlorobaculum tepidum, Escherichia coli, Haemophilus influenzae, Helicobacter pylori, Neisseria meningitidis, no activity in Caenorhabditis elegans, no activity in Drosophila melanogaster, no activity in Saccharomyces cerevisiae, Rickettsia prowazekii, Solanum lycopersicum, Vibrio cholerae serotype O1, Yersinia pestis, Homo sapiens, Zea mays
Protein: CSK gene in partial release of human chromosome 5; CSK gene in partial release of human chromosome 7 [Homo sapiens]; maize [Zea mays]
Natural substrates and products: CTP + 3-deoxy-D-manno-octulosonate <=> diphosphate + CMP-3-deoxy-D-manno-octulosonate [Chlamydia trachomatis, Haemophilus influenzae, Escherichia coli, Homo sapiens, Zea mays, Arabidopsis thaliana, Neisseria meningitidis, Solanum lycopersicum, Helicobacter pylori, Yersinia pestis, Vibrio cholerae serotype O1, Rickettsia prowazekii, Aggregatibacter actinomycetemcomitans, Chlorobaculum tepidum, Chlamydia pneumoniae, Aquifex pyrophilus]
Cloning: CKS gene in partial release of human chromosome 5, most probably of bacterial origin, 100% identical at the nucleotide level to the Escherichia coli kdsB gene [Homo sapiens]; CKS gene in partial release of human chromosome 7, most probably of bacterial origin, 100% identical at the nucleotide level to the Escherichia coli kdsB gene [Homo sapiens]

Jelakovic, S.; Schulz, G.E. The structure of CMP:2-keto-3-deoxy-manno-octonic acid synthetase and of its complexes with substrates and substrate analogs (2001), J. Mol. Biol., 312, 143-155.
Organisms: Escherichia coli
Protein: kpsU (P42216) (kpsU (P42216): PDB: 1H7F, 3-dimensional structure of KDO-CT, in presence of CMP; kpsU (P42216): PDB: 1H7T, 3-dimensional structure of KDO-CT, in presence of CMP-NeuAc; kpsU (P42216): PDB: 1H7H, 3-dimensional structure of KDO-CT, in presence of CTP; kpsU (P42216): PDB: 1H7G, 3-dimensional structure of KDO-CT, in presence of CDP; kpsU (P42216): PDB:1H7E, 3-dimensional structure of KDO-CT, unligated form)
Natural substrates and products: CTP + 3-deoxy-D-manno-octulosonate <=> diphosphate + CMP-3-deoxy-D-manno-octulosonate
Molecular weight: 27030 Da (calculated from cDNA)
Crystal structure: crystallized in space group P2(1), cell dimensions a = 46.1, b = 133.8, c = 48.5, beta 102.6°
Application: medicine (essential for the biosynthesis of lipopolysaccharides in gram-negative bacteria, potential target for the discovery of antibacterial agents)
Names used: CKS; K-CKS (CKS involved in capsule expression); L-CKS (CKS involved in lipopolysaccharide biosynthesis)

Tzeng, Y.L.; Datta, A.; Strole, C.; Kolli, V.S.; Birck, M.R.; Taylor, W.P.; Carlson, R.W.; Woodard, R.W.; Stephens, D.S. KpsF is the arabinose-5-phosphate isomerase required for 3-deoxy-D-manno-octulosonic acid biosynthesis and for both lipooligosaccharide assembly and capsular polysaccharide expression in Neisseria meningitidis (2002), J. Biol. Chem., 277, 24103-24113.
Organisms: Neisseria meningitidis
Natural substrates and products: CTP + 3-deoxy-D-manno-octulosonate <=> diphosphate + CMP-3-deoxy-D-manno-octulosonate
Cloning: KpsF cloned in Escherichia coli DH5alpha, overexpressed in Escherichia coli BLR21(DE3)pLysS
Purification: recombinant protein, expressed in Escherichia coli
Application: medicine (exclusive pathogen of humans, cause of epidemic bacterial meningitis and sepsis, potential target for develpoment of antibiotic tools)
Names used: arabinose-5-phosphate isomerase (required for 3-deoxy-D-manno-octulosonic acid biosynthesis and for both lipooligosaccharide assembly and capsular polysaccharide expression); KpsF

Bravo, I.G.; Reglero, A. The cytidyltransferases family: Properties, kinetics, genomic and phylogeny (2003), Recent Res. Devel. Biochem., 4, 224-254.
Organisms: Aquifex aeolicus, Chlamydia muridarum, Chlamydia pneumoniae, Chlamydia trachomatis, Haemophilus influenzae, Helicobacter pylori, Pasteurella multocida, Pseudomonas aeruginosa, Rickettsia prowazekii, Salmonella enterica subsp. enterica serovar Typhimurium, Arabidopsis thaliana, Caulobacter vibrioides, Escherichia coli, Mesorhizobium loti, Neisseria meningitidis, Neisseria meningitidis MC58, Rickettsia conorii, Sinorhizobium meliloti, Vibrio cholerae, Xylella fastidiosa, Zea mays
Protein: KDSB (Q9C920) [Arabidopsis thaliana]; CC_2934 (Q9A4A3) [Caulobacter vibrioides]; kpsU (P42216) (kpsU (P42216): PDB: 1H7F, 3-dimensional structure of KDO-CT, in presence of CMP; kpsU (P42216): PDB: 1H7T, 3-dimensional structure of KDO-CT, in presence of CMP-NeuAc; kpsU (P42216): PDB: 1H7H, 3-dimensional structure of KDO-CT, in presence of CTP; kpsU (P42216): PDB: 1H7G, 3-dimensional structure of KDO-CT, in presence of CDP; kpsU (P42216): PDB:1H7E, 3-dimensional structure of KDO-CT, unligated form) [Escherichia coli]; kdsB (Q98BN3) [Mesorhizobium loti]; kdsB (Q9K0D6) (kdsB (Q9K0D6): strain B) [Neisseria meningitidis]; kdsB (Q9K0D6) (strain B) [Neisseria meningitidis MC58]; kdsB (Q92I96) [Rickettsia conorii]; kdsB (Q92SX6) [Sinorhizobium meliloti]; kdsB (Q9KQX2) [Vibrio cholerae]; kdsB (Q9PB46) [Xylella fastidiosa]; KDSB (Q9M4D3), KDSB (Q9M4G3) (maize; KDSB (Q9M4D3): maize, KDO-CT fragment; KDSB (Q9M4G3): maize, KDO-CT precursor) [Zea mays]
Natural substrates and products: CTP + 3-deoxy-D-manno-octulosonate <=> diphosphate + CMP-3-deoxy-D-manno-octulosonate [Salmonella enterica subsp. enterica serovar Typhimurium, Chlamydia trachomatis, Haemophilus influenzae, Escherichia coli, Zea mays, Pseudomonas aeruginosa, Neisseria meningitidis, Helicobacter pylori, Rickettsia prowazekii, Aquifex aeolicus, Chlamydia muridarum, Chlamydia pneumoniae, Pasteurella multocida, Arabidopsis thaliana, Caulobacter vibrioides, Mesorhizobium loti, Rickettsia conorii, Sinorhizobium meliloti, Vibrio cholerae, Xylella fastidiosa, Neisseria meningitidis MC58]
Substrates and products: dCTP + 3-deoxy-D-manno-octulosonate <=> diphosphate + dCMP-3-deoxy-D-manno-octulosonate [Chlamydia trachomatis, Escherichia coli]; 3-deoxy-D-manno-octulosonate-8-phosphate is no substrate, neither NeuAc nor 3-deoxy-arabinoheptulosonate or 3-deoxy-erythro-hexulosonate are substrates [Escherichia coli]; UTP + 3-deoxy-D-manno-octulosonate <=> diphosphate + UMP-3-deoxy-D-manno-octulosonate (12% of the activity with CTP as substrate) [Chlamydia trachomatis]; UTP + 3-deoxy-D-manno-octulosonate <=> diphosphate + UMP-3-deoxy-D-manno-octulosonate (nearly the same activity with CTP as pH 9.5, more active with CTP at pH 7.0) [Zea mays]; UTP + 3-deoxy-D-manno-octulosonate <=> diphosphate + UMP-3-deoxy-D-manno-octulosonate (reaction at pH 9.5, approximately 50% the rate with CTP) [Escherichia coli]
Metals and ions: Ba2+ (can partially substitute Mg2+) [Escherichia coli]; Ca2+ (can partially substitute Mg2+) [Escherichia coli]; Cd2+ (can partially substitute Mg2+) [Escherichia coli]; Co2+ (can partially substitute Mg2+) [Escherichia coli]; Mn2+ (can partially substitute Mg2+) [Escherichia coli]; Zn2+ (can partially substitute Mg2+) [Escherichia coli]
Inhibitors (-): 2,6-Anhydro-3-deoxy-D-glycero-D-talo-octanoate [Escherichia coli, Salmonella enterica subsp. enterica serovar Typhimurium]
KM: 0.024-0.8 mM for CTP [Escherichia coli, Zea mays]; 0.29 mM for 3-deoxy-D-manno-octulosonate [Escherichia coli]; 0.9 mM for 3-deoxy-D-manno-octulosonate [Escherichia coli]; 2.5 mM for CTP (isoenzyme K-KDO-CT) [Escherichia coli]
pH optimum: 9.3-9.6 [Escherichia coli]
Crystal structure: KDO-CT crystallized in presence of CMP-NeuAc, crystallizes as a dimer composed of 27kDa monomers [Escherichia coli]
Application: medicine [Escherichia coli]; medicine (KDO is not present in animals but is vital for gram-negative bacteria, suggests the possibility of using selective inhibition of its synthesis as antibacterial tool) [Haemophilus influenzae]
Names used: K-KDO-CT [Escherichia coli]; KDO-CT [Escherichia coli]; L-KDO-CT [Escherichia coli]

Ku, M.J.; Yoon, H.J.; Ahn, H.J.; Kim, H.W.; Baek, S.H.; Suh, S.W. Crystallization and preliminary X-ray crystallographic studies of 3-deoxy-manno-octulosonate cytidylyltransferase from Haemophilus influenzae (2003), Acta Crystallogr. Sect. D, 59, 180-182.
Organisms: Haemophilus influenzae
Natural substrates and products: CTP + 3-deoxy-D-manno-octulosonate <=> diphosphate + CMP-3-deoxy-D-manno-octulosonate
Crystal structure: native crystals are orthorhombic, belonging to space group P2(1)2(1)2(1) with unit-cell parameters a = 48.6, b = 83.1, c = 117.3 A
Cloning: overexpressed with a C-terminal hexahistidine tag in Escherichia coli
Application: medicine (essential for the biosynthesis of lipopolysaccharides in gram-negative bacteria, potential target for the discovery of antibacterial agents)
Names used: L-CKS

Kondo, K.; Doi, H.; Adachi, H.; Nishimura, Y. Synergistic effect of CMP/KDO synthase inhibitors with antimicrobial agents on inhibition of production and release of vero toxin by enterohaemorrhagic Escherichia coli O157:H7 (2004), Bioorg. Med. Chem. Lett., 14, 467-470.
Organisms: Escherichia coli
Inhibitors (-): (1R,4S,5R)-3-[2-[(S)-1-((S)-1-carboxy-ethylcarbamoyl)-ethylamino]-ethyl]-4,5-dihydroxy-cyclohexanecarboxylic acid
Application: medicine (kanamycin and fosfomycin show no inhibitory effect on the production and release of Vero toxins by Escherichia coli O157, both kanamycin and fosfomycin show the remarkable inhibition of Vero toxin 2 release through synergistic collaboration with CMP:KDO synthase inhibitor (1R,4S,5R)-3-[2-[(S)-1-((S)-1-carboxy-ethylcarbamoyl)-ethylamino]-ethyl]-4,5-dihydroxy-cyclohexanecarboxylic acid)
Names used: CMP/KDO synthase; CMP:KDO synthase

Yoon, H.J.; Ku, M.J.; Mikami, B.; Suh, S.W. Structure of 3-deoxy-manno-octulosonate cytidylyltransferase from Haemophilus influenzae complexed with the substrate 3-deoxy-manno-octulosonate in the beta-configuration (2008), Acta Crystallogr. Sect. D, 64, 1292-1294.
Organisms: Haemophilus influenzae
Protein: kdsB (P44490)
Natural substrates and products: CTP + 3-deoxy-D-manno-octulosonate -> diphosphate + CMP-3-deoxy-D-manno-octulosonate
Subunits: homodimer
Crystal structure: the structure of 3-deoxy-manno-octulosonate cytidylyltransferase from Haemophilus influenzae complexed with the substrate 3-deoxy-manno-octulosonate is determined at 2.30 A resolution
Application: medicine (the structure of 3-deoxy-manno-octulosonate cytidylyltransferase from Haemophilus influenzae in complex with 3-deoxy-manno-octulosonate will be useful in structure-based inhibitor design)
Names used: 3-deoxy-manno-octulosonate cytidylyltransferase; CKS; CMP-KDO synthetase

Yi, L.; Velasquez, M.S.; Holler, T.P.; Woodard, R.W. A simple assay for 3-deoxy-D-manno-octulosonate cytidylyltransferase and its use as a pathway screen (2011), Anal. Biochem., 416, 152-158.
Organisms: Escherichia coli
Substrates and products: CTP + 3-deoxy-D-manno-octulosonate -> CMP-3-deoxy-D-manno-octulosonate + diphosphate
Metals and ions: Mg2+ (optimum activity at 10 mM Mg2+)
KM: 0.28 mM for 3-deoxy-D-manno-octulosonate (in the presence of 10 mM Mg2+, at pH 9.3 and 37°C); 0.33 mM for CTP (in the presence of 10 mM Mg2+, at pH 9.3 and 37°C); 0.52 mM for 3-deoxy-D-manno-octulosonate (in the presence of 5 mM Mg2+, at pH 10.0 and 37°C); 0.59 mM for CTP (in the presence of 5 mM Mg2+, at pH 10.0 and 37°C)
kcat: 12.5 s-1 for 3-deoxy-D-manno-octulosonate (in the presence of 10 mM Mg2+, at pH 9.3 and 37°C); 21.9 s-1 for 3-deoxy-D-manno-octulosonate (in the presence of 5 mM Mg2+, at pH 10.0 and 37°C)
pH optimum: 9.3
Cloning: expressed in Escherichia coli BL21(DE3) cells
Purification: Ni-NTA column chromatography
Application: analysis (adaptation of a simple colorimetric assay for diphosphate to the enzyme 3-deoxy-D-manno-octulosonate cytidylyltransferase. This assay can be combined with the malachite green assay for phosphate to form an assay system capable of determining phosphate and diphosphate in the same solution. The assay system has the potential for simultaneous screening of the 3-deoxy-D-manno-octulosonate biosynthesis pathway)
Names used: 3-deoxy-D-manno-octulosonate cytidylyltransferase; CMP-KDO synthetase; KdsB

Kobayashi, M.; Kouzu, N.; Inami, A.; Toyooka, K.; Konishi, Y.; Matsuoka, K.; Matoh, T. Characterization of Arabidopsis CTP:3-deoxy-D-manno-2-octulosonate cytidylyltransferase (CMP-KDO synthetase), the enzyme that activates KDO during rhamnogalacturonan II biosynthesis (2011), Plant Cell Physiol., 52, 1832-1843.
Organisms: Arabidopsis thaliana
Protein: KDSB (Q9C920)
Substrates and products: CTP + 3-deoxy-D-manno-octulosonate -> diphosphate + CMP-3-deoxy-D-manno-octulosonate; dCTP + 3-deoxy-D-manno-octulosonate -> diphosphate + dCMP-3-deoxy-D-manno-octulosonate (about 10% of the activity with CTP); UTP + 3-deoxy-D-manno-octulosonate -> diphosphate + UMP-3-deoxy-D-manno-octulosonate (about 60% of the activity with CTP)
Function: physiological function (mutation of the KDO gene renders pollen infertile through the inhibition of pollen tube elongation. Results suggest that KDO is an indispensable component of RG-II, and that the complete B-RG-II complex is essential for the cell wall integrity of rapidly growing tissues)
Localisation: mitochondrion
pH optimum: 9.5
Cloning: expression in Escherichia coli
Names used: At1g53000

Schmidt, H.; Mesters, J.; Wu, J.; Woodard, R.; Hilgenfeld, R.; Mamat, U. Evidence for a two-metal-ion mechanism in the cytidyltransferase KdsB, an enzyme involved in lipopolysaccharide biosynthesis (2011), PLoS ONE, 6, e23231.
Organisms: Aquifex aeolicus
Protein: kdsB (O66914)
Substrates and products: CTP + 3-deoxy-D-manno-octulosonate -> diphosphate + CMP-3-deoxy-D-manno-octulosonate; no substrates: ATP, GTP; UTP + 3-deoxy-D-manno-octulosonate -> diphosphate + UMP-3-deoxy-D-manno-octulosonate (about 45% of the activity with CTP)
Metals and ions: Mg2+ (two Mg2+ ions are part of the active site of the enzyme)
KM: 0.16 mM for CTP (pH 9.0, 50°C); 0.452 mM for 3-deoxy-D-manno-octulosonate (pH 9.0, 50°C)
kcat: 9.5 s-1 for 3-deoxy-D-manno-octulosonate (pH 9.0, 50°C)
Subunits: dimer (2 * 27000, SDS-PAGE)
Molecular weight: 27000 Da (2 * 27000, SDS-PAGE); 53000 Da (gel filtration)
pH optimum: 9
pH range: 8.5-9.5
Temperature optimum: 90 °C
Temperature range: 30-95 °C
Crystal structure: to 2.1 A resolution. Two Mg2+ ions are part of the active site of the enzyme
Names used: CKS; CMP-KDO synthetase; KdsB

Wen, L.; Zheng, Y.; Li, T.; Wang, P.G. Enzymatic synthesis of 3-deoxy-D-manno-octulosonic acid (KDO) and its application for LPS assembly (2016), Bioorg. Med. Chem. Lett., 26, 2825-2828 .
Organisms: Escherichia coli
Protein: kdsB (P04951)
Natural substrates and products: CTP + 3-deoxy-D-manno-octulosonate -> diphosphate + CMP-3-deoxy-D-manno-octulosonate
Metals and ions: Mg2+ (required)
Names used: CMP-KDO synthetase; KdsB

Nilsson, I.; Grove, K.; Dovala, D.; Uehara, T.; Lapointe, G.; Six, D.A. Molecular characterization and verification of azido-3,8-dideoxy-D-manno-oct-2-ulosonic acid incorporation into bacterial lipopolysaccharide (2017), J. Biol. Chem., 292, 19840-19848 .
Organisms: Escherichia coli
Protein: kdsB (P04951)
Natural substrates and products: CTP + 3-deoxy-D-manno-octulosonate -> diphosphate + CMP-3-deoxy-D-manno-octulosonate
Substrates and products: CTP + 8-azido-3,8-dideoxy-D-manno-oct-2-ulosonate -> diphosphate + CMP-azido-3,8-dideoxy-D-manno-oct-2-ulosonate (the enzyme does not efficiently recognize azido-3,8-dideoxy-D-manno-oct-2-ulosonate as a substrate)
Metals and ions: Mg2+ (required)
KM: 0.4 mM for 3-deoxy-D-manno-octulosonate (at pH 7.6, temperature not specified in the publication); 2.6 mM for 8-azido-3,8-dideoxy-D-manno-oct-2-ulosonate (at pH 7.6, temperature not specified in the publication)
kcat: 1.21 s-1 for 3-deoxy-D-manno-octulosonate (at pH 7.6, temperature not specified in the publication); 1.36 s-1 for 8-azido-3,8-dideoxy-D-manno-oct-2-ulosonate (at pH 7.6, temperature not specified in the publication)
kcat/KM: 0.5 mM-1 s-1 for 8-azido-3,8-dideoxy-D-manno-oct-2-ulosonate (at pH 7.6, temperature not specified in the publication); 3 mM-1 s-1 for 3-deoxy-D-manno-octulosonate (at pH 7.6, temperature not specified in the publication)
Localisation: cytoplasm
Names used: 3-deoxy-D-manno-octulosonate cytidylyltransferase; CKS; CMP-KDO synthetase; Kdo cytidylyltransferase; KdsB

Ahmad, S.; Raza, S.; Abro, A.; Liedl, K.R.; Azam, S.S. Toward novel inhibitors against KdsB a highly specific and selective broad-spectrum bacterial enzyme (2019), J. Biomol. Struct. Dyn., 37, 1326-1345 .
Organisms: Acinetobacter baumannii, Acinetobacter baumannii ATCC 17978
Protein: kdsB (A3M4Z0) [Acinetobacter baumannii, Acinetobacter baumannii ATCC 17978]
Natural substrates and products: CTP + 3-deoxy-D-manno-octulosonate -> diphosphate + CMP-3-deoxy-D-manno-octulosonate [Acinetobacter baumannii, Acinetobacter baumannii ATCC 17978]
Inhibitors (-): ((2-(1-((5-fluoropyridin-2-yl)methyl)-1,6-dihydropyridin-2-yl)-6-methyl-1,4-dihydropyrimidin-4-yl)amino)(2-methyl-2,3-dihydro-1H-pyrazol-4-yl)methanol [Acinetobacter baumannii]; (Z)-4-((2'-methoxy-[1,1'-biphenyl]-3(2H)-ylidene)methyl)-N-(pyridin-1(4H)-ylmethyl)-4H-pyran-4-carboxamide [Acinetobacter baumannii]; 1-(4-(3-((4,5-dimethylthiazol-2-yl)amino)pyrazin-2-yl)pyridin-1(2H)-yl)-3-(2-methyl-2,5-dihydrothiazol-4-yl)propan-1-ol [Acinetobacter baumannii]; 2-(4-chloro-3-methylphenoxy)-1-(3-(5-(2-hydroxypropan-2-yl)-2-methyl-2,3-dihydrofuran-2-yl)-2-oxa-8-azaspiro[4.5]deca-6,9-dien-8-yl)-2-methylpropan-1-ol [Acinetobacter baumannii]; 4-(3-fluorophenoxy)-1-(4-((5-methylisoxazol-3-yl)methoxy)benzyl)pyrrolidin-3-ol [Acinetobacter baumannii]
Names used: CMP-KDO synthetase [Acinetobacter baumannii]; Kdo cytidylyltransferase [Acinetobacter baumannii]; KdsB [Acinetobacter baumannii]